Chorismate biosynthesis in Staphylococcus aureus (strain N315)

Class: Metabolic intermediate biosynthesis

Sub-pathway: chorismate from D-erythrose 4-phosphate and phosphoenolpyruvate
Step 2 of 7: 3-dehydroquinate synthase, gene aroB (SA1298), UniProt P63618, EC 4.2.3.4
  7-phospho-2-dehydro-3-deoxy-D-arabino-heptonate = 3-dehydroquinate + phosphate [RHEA:21968]
  Cofactors: NAD(+), Co(2+), Zn(2+)
  Location: Cytoplasm
  Evidence for the pathway: by sequence model
Step 3 of 7: 3-dehydroquinate dehydratase, gene aroD (SA0756), UniProt P63587, EC 4.2.1.10
  3-dehydroquinate = 3-dehydroshikimate + H2O [RHEA:21096]
  Function: Involved in the third step of the chorismate pathway, which leads to the biosynthesis of aromatic amino acids. Catalyzes the cis-dehydration of 3-dehydroquinate (DHQ) and introduces the first double bond of the aromatic ring to yield 3-dehydroshikimate.
  Evidence for the pathway: by sequence model
Step 4 of 7: Shikimate dehydrogenase (NADP(+)), gene aroE (SA1424), UniProt P63594, EC 1.1.1.25
  shikimate + NADP(+) = 3-dehydroshikimate + NADPH + H(+) [RHEA:17737]
  Evidence for the pathway: by sequence model
Step 5 of 7: Shikimate kinase, gene aroK (SA1368), UniProt P63606, EC 2.7.1.71
  shikimate + ATP = 3-phosphoshikimate + ADP + H(+) [RHEA:13121]
  Cofactors: Mg(2+)
  Location: Cytoplasm
  Evidence for the pathway: by sequence model
Step 6 of 7: 3-phosphoshikimate 1-carboxyvinyltransferase, gene aroA (SA1297), UniProt P63585, EC 2.5.1.19
  3-phosphoshikimate + phosphoenolpyruvate => 5-O-(1-carboxyvinyl)-3-phosphoshikimate + phosphate [RHEA:21256]
  Location: Cytoplasm
  Evidence for the pathway: by sequence model
Step 7 of 7: Chorismate synthase, gene aroC (SA1299), UniProt P63614, EC 4.2.3.5
  5-O-(1-carboxyvinyl)-3-phosphoshikimate = chorismate + phosphate [RHEA:21020]
  Cofactors: FMNH2
  Function: Catalyzes the anti-1,4-elimination of the C-3 phosphate and the C-6 proR hydrogen from 5-enolpyruvylshikimate-3-phosphate (EPSP) to yield chorismate, which is the branch point compound that serves as the starting substrate for the three terminal pathways of aromatic amino acid biosynthesis. This reaction introduces a second double bond into the aromatic ring system.
  Evidence for the pathway: by sequence model
